Regulon: MntR regulon
Species: Mesorhizobium loti MAFF303099
Database: RegPrecise 3
Biological process: Manganese homeostasis
Effector: Manganese ion, (Mn2+)
Regulator family: DtxR
Regulator locus tag: mll2499
Regulog: MntR - Rhizobiales
Regulator type: Transcription factor
Regulation mode: repressor
Size: 2 genes in 2 operons
Method: comparative genomics reconstruction; positions are relative to the first gene's start codon

Regulated operons:
- mntR. Site: ATCAGAGCCCGTGCTATAAA at -55 (score 5.2). Genes: mntR (mll2499): Manganese homeostasis transcriptional regulator MntR, DtxR family.
- mntH. Site: TTTATAGCACGGGCTCTGAT at -195 (score 5.2). Genes: mntH (mlr2501): Manganese transporter, NRAMP family.
